A KEGG ortholog group

Functional classification:
  KEGG Orthology (KO) > Brite Hierarchies > Protein families: signaling and cellular processes > Cytoskeleton proteins
  Enzymes > 5. Isomerases > 5.6  Isomerases altering macromolecular conformation > 5.6.1  Enzymes altering polypeptide conformation or assembly > 5.6.1.1  microtubule-severing ATPase
  Cytoskeleton proteins > Eukaryotic cytoskeleton proteins > Microtubules > Tubulin-binding proteins > Microtubule severing proteins

The ortholog described above: katanin p60 ATPase-containing subunit A1
KEGG ortholog K07767
Symbol: KATNA1
EC: 5.6.1.1

Genes in model organisms:
  Homo sapiens (human): KATNA1, KATNAL2, KATNAL1
  Mus musculus (house mouse): Katnal1, Katna1, Katnal2
  Drosophila melanogaster (fruit fly): Kat60, CG10793, kat-60L1
  Caenorhabditis elegans (nematode): mei-1
  Arabidopsis thaliana (thale cress): ERH3, CCP1
  Rattus norvegicus (rat): Katnal1, Katna1, Katnal2
  Danio rerio (zebrafish): katnal1, katna1, katnal2
  Oryza sativa japonica (Japanese rice): 4324404, 4325146

Cross-references:
  GO: 0008568

References:
  McNally KP et al. Two domains of p80 katanin regulate microtubule severing and spindle pole targeting by p60 katanin. J Cell Sci 113 ( Pt 9):1623-33 (2000)
